Protoporphyrin-IX biosynthesis in Burkholderia lata (strain ATCC 17760 / DSM 23089 / LMG 22485 / NCIMB 9086 / R18194 / 383)

Class: Porphyrin-containing compound metabolism

Sub-pathway: 5-aminolevulinate from L-glutamyl-tRNA(Glu)
Step 1 of 2: Glutamyl-tRNA reductase, gene hemA (Bcep18194_A3598), UniProt Q39K17, EC 1.2.1.70
  (S)-4-amino-5-oxopentanoate + tRNA(Glu) + NADP(+) = L-glutamyl-tRNA(Glu) + NADPH + H(+) [RHEA:12344]
  Function: Catalyzes the NADPH-dependent reduction of glutamyl-tRNA(Glu) to glutamate 1-semialdehyde (GSA).
  Evidence for the pathway: by sequence model
Step 2 of 2: Glutamate-1-semialdehyde 2,1-aminomutase, gene hemL (Bcep18194_A4065), UniProt Q39IQ4, EC 5.4.3.8
  (S)-4-amino-5-oxopentanoate = 5-aminolevulinate [RHEA:14265]
  Cofactors: pyridoxal 5'-phosphate
  Location: Cytoplasm
  Evidence for the pathway: by sequence model

Sub-pathway: protoporphyrinogen-IX from coproporphyrinogen-III (O2 route)
Step 1 of 1: Oxygen-dependent coproporphyrinogen-III oxidase, gene hemF (Bcep18194_A5623), UniProt Q39E99, EC 1.3.3.3
  coproporphyrinogen III + O2 + 2 H(+) = protoporphyrinogen IX + 2 CO2 + 2 H2O [RHEA:18257]
  Cofactors: a divalent metal cation
  Location: Cytoplasm
  Function: Involved in the heme biosynthesis. Catalyzes the aerobic oxidative decarboxylation of propionate groups of rings A and B of coproporphyrinogen-III to yield the vinyl groups in protoporphyrinogen-IX.
  Evidence for the pathway: by sequence model
